Organism: Sodalis glossinidius (strain morsitans)

Sub-pathway: CTP from cytidine
Step 1 of 3: Uridine kinase, gene udk (SG0973), UniProt Q2NUC7, EC 2.7.1.48
  uridine + ATP = UMP + ADP + H(+) [RHEA:16825]
  cytidine + ATP = CMP + ADP + H(+) [RHEA:24674]
  Location: Cytoplasm
  Evidence for the pathway: by sequence model

Pathway: CTP biosynthesis via salvage pathway (pyrimidine metabolism) in Sodalis glossinidius (strain morsitans).
